Curated chemical-gene interactions, Comparative Toxicogenomics Database
Organism: Homo sapiens

The compound binds to protein:
- LY96 (PMID 28063877)

Interactions in context:
- the compound inhibits the reaction [tert-Butylhydroperoxide results in increased expression of BAX protein] (PMID 28063877, 29111459)
- the compound inhibits the reaction [tert-Butylhydroperoxide results in decreased expression of BCL2 protein] (PMID 29111459)
- the compound inhibits the reaction [tert-Butylhydroperoxide results in increased expression of CASP3 protein modified form] (PMID 28063877)
- the compound inhibits the reaction [tert-Butylhydroperoxide results in increased expression of CXCL8 mRNA] (PMID 28063877, 29111459)
- the compound inhibits the reaction [tert-Butylhydroperoxide results in increased expression of CXCL8 protein] (PMID 28063877)
- the compound inhibits the reaction [tert-Butylhydroperoxide promotes the reaction [HMGB1 protein binds to LY96 protein binds to TLR4 protein]] (PMID 29111459)
- the compound inhibits the reaction [tert-Butylhydroperoxide promotes the reaction [LY96 protein binds to TLR4 protein binds to HMGB1 protein]] (PMID 28063877)
- the compound inhibits the reaction [tert-Butylhydroperoxide results in increased expression of ICAM1 mRNA] (PMID 28063877)
- the compound inhibits the reaction [tert-Butylhydroperoxide results in increased expression of IL1B mRNA] (PMID 28063877, 29111459)
- the compound inhibits the reaction [tert-Butylhydroperoxide results in increased expression of IL1B protein] (PMID 28063877)
- the compound inhibits the reaction [tert-Butylhydroperoxide results in increased secretion of IL1B protein] (PMID 29111459)
- the compound inhibits the reaction [tert-Butylhydroperoxide results in increased expression of IL6 mRNA] (PMID 28063877, 29111459)
- the compound inhibits the reaction [Lipopolysaccharides binds to LY96 protein] (PMID 28063877)
- the compound inhibits the reaction [tert-Butylhydroperoxide promotes the reaction [LY96 protein binds to TLR4 protein]] (PMID 28063877)
- the compound inhibits the reaction [tert-Butylhydroperoxide promotes the reaction [NOX4 protein binds to LY96 protein binds to TLR4 protein]] (PMID 29111459)
- the compound inhibits the reaction [tert-Butylhydroperoxide affects the localization of NCF1 protein] (PMID 29111459)
- the compound inhibits the reaction [tert-Butylhydroperoxide results in increased expression of NOX4 protein] (PMID 29111459)
- the compound inhibits the reaction [tert-Butylhydroperoxide results in increased cleavage of PARP1 protein] (PMID 29111459)
- the compound inhibits the reaction [tert-Butylhydroperoxide results in increased expression of PTGS2 mRNA] (PMID 28063877)
- the compound inhibits the reaction [tert-Butylhydroperoxide results in increased expression of TNF mRNA] (PMID 29111459)
- the compound inhibits the reaction [tert-Butylhydroperoxide results in increased secretion of TNF protein] (PMID 29111459)
- the compound inhibits the reaction [tert-Butylhydroperoxide results in increased expression of VCAM1 mRNA] (PMID 28063877)

Effects on cell and tissue processes:
- the compound inhibits the reaction [tert-Butylhydroperoxide results in increased apoptotic process], in Retina, Neuroglia, Cell Line, Transformed (PMID 29111459)
- the compound inhibits the reaction [tert-Butylhydroperoxide results in decreased cell population proliferation], in Retina, Neuroglia, Cell Line, Transformed (PMID 29111459)
- the compound inhibits the reaction [tert-Butylhydroperoxide results in increased positive regulation of apoptotic process], in Retinal Pigment Epithelium, Cell Line (PMID 28063877)
- the compound results in increased positive regulation of cell death, in Retinal Pigment Epithelium, Cell Line (PMID 28063877)
- the compound inhibits the reaction [tert-Butylhydroperoxide results in increased positive regulation of ERK1 and ERK2 cascade], in Retinal Pigment Epithelium, Cell Line (PMID 28063877)
- the compound inhibits the reaction [tert-Butylhydroperoxide results in increased positive regulation of I-kappaB kinase/NF-kappaB signaling], in Retinal Pigment Epithelium, Cell Line (PMID 28063877)
- the compound inhibits the reaction [tert-Butylhydroperoxide results in increased positive regulation of p38MAPK cascade], in Retinal Pigment Epithelium, Cell Line (PMID 28063877)
- the compound inhibits the reaction [tert-Butylhydroperoxide results in increased reactive oxygen species biosynthetic process], in Retina, Neuroglia, Cell Line, Transformed (PMID 29111459)
- the compound inhibits the reaction [tert-Butylhydroperoxide results in decreased superoxide dismutase activity], in Retina, Neuroglia, Cell Line, Transformed (PMID 29111459)

Compound: 1-(3,4-dihydroxyphenyl)-3-(2-methoxyphenyl)prop-2-en-1-one (MeSH C000603962)
